Hydrogen Peroxide
Thunnus maccoyii, Comparative Toxicogenomics Database, MeSH D006861

Interactions in context:
- GPX1 protein binds to and affects the metabolism of Hydrogen Peroxide (PMID 16540359)
